Riboprine (USAN/INN)
KEGG drug D05726

[Properties]
- Formula: C15H21N5O4
- Exact mass: 335.1594
- Mol weight: 335.36

[Efficacy]
- Antineoplastic, Antimetabolite

[Comment]
- Same as: C16427

[Cross-references]
- CAS: 7724-76-7
- PubChem: 47207387
- ChEBI: 62881
- PDB-CCD: ZIR[PDBj]
- LigandBox: D05726
- J-GLOBAL: J8.966D
